# 1-phosphatidylinositol-4-phosphate 5-kinase
EC 2.7.1.68
Class: Transferases > Transferring phosphorus-containing groups > Phosphotransferases with an alcohol group as acceptor
Systematic name: ATP:1-phosphatidyl-1D-myo-inositol-4-phosphate 5-phosphotransferase
Also called: diphosphoinositide kinase; PIP kinase; phosphatidylinositol 4-phosphate kinase; phosphatidylinositol-4-phosphate 5-kinase; type I PIP kinase

[Reaction]
- ATP + 1-phosphatidyl-1D-myo-inositol 4-phosphate = ADP + 1-phosphatidyl-1D-myo-inositol 4,5-bisphosphate

[Reactions in KEGG]
- ATP + 1-Phosphatidyl-1D-myo-inositol 4-phosphate <=> ADP + 1-Phosphatidyl-D-myo-inositol 4,5-bisphosphate (R03469)

[Substrates]
- ATP; 1-phosphatidyl-1D-myo-inositol 4-phosphate

[Products]
- ADP; 1-phosphatidyl-1D-myo-inositol 4,5-bisphosphate

[Pathways]
- Inositol phosphate metabolism (map00562)
- Metabolic pathways (map01100)

[Comment]
- This enzyme can also phosphorylate PtdIns3P in the 4-position, and PtdIns, PtdIns3P and PtdIns(3,4)P2 in the 5-position in vitro, but to a lesser extent. The last of these reactions occurs in vivo and is physiologically relevant. Three different isoforms are known.

[Orthologs]
- 1-phosphatidylinositol-4-phosphate 5-kinase (PIP5K, K00889): human PIP5K1C, PIP5K1A, PIP5K1B; budding yeast MSS4; Arabidopsis PIPK11, AT1G10900, PIP5K1, AT1G60890, PIP5K2, PIP5K3, PIP5K5, PIP5K6, PIP5K9, PIP5K4, PIPK10
- phosphatidylinositol-4-phosphate 5-kinase-like protein 1 (PIP5KL1, K13712): human PIP5KL1

[History]
- EC 2.7.1.68 created 1972, modified 1980, modified 1982, modified 2002

[References]
- Kai M et al. The diphosphoinositide kinase of rat brain. Biochem J 106:791-801 (1968) PMID:4295336
- Kai M et al. The biosynthesis of triphosphoinositide by rat brain in vitro. Biochem Biophys Res Commun 22:370-375 (1966)
- Rameh LE et al. A new pathway for synthesis of phosphatidylinositol-4,5-bisphosphate. Nature 390:192-6 (1997) PMID:9367159
